Pathway figure: Serine–glycine-one-carbon metabolism: vulnerabilities in MYCN-amplified neuroblastoma
Paper: Serine–glycine-one-carbon metabolism: vulnerabilities in MYCN-amplified neuroblastoma. Erhu Zhao, et al. Oncogenesis. 2020 Feb;9(2):14. PMC7007431, F1
Possible Homo sapiens genes, matched automatically to the figure's text: FBXW7, MTHFD1, PSAT1, PHGDH, PSPH, SHMT1, MYCN, ATF4

Caption: Blue text indicates SGOC enzymes; red text indicates the key products of the SGOC pathway; the rounded rectangle indicates the mitochondrion; and the fan shape indicates a part of the cell nucleus.
